ADP-L-glycero-beta-D-manno-heptose biosynthesis in Pseudomonas syringae pv. syringae (strain B728a)

Class: Nucleotide-sugar biosynthesis

Sub-pathway: ADP-L-glycero-beta-D-manno-heptose from D-glycero-beta-D-manno-heptose 7-phosphate
Step 1 of 4: Bifunctional protein HldE, gene hldE (Psyr_0537), UniProt Q4ZZ15, EC 2.7.1.167, 2.7.7.70
  D-glycero-beta-D-manno-heptose 7-phosphate + ATP = D-glycero-beta-D-manno-heptose 1,7-bisphosphate + ADP + H(+) [RHEA:27473]
  D-glycero-beta-D-manno-heptose 1-phosphate + ATP + H(+) = ADP-D-glycero-beta-D-manno-heptose + diphosphate [RHEA:27465]
  Evidence for the pathway: by sequence model
Step 3 of 4: Bifunctional protein HldE, gene hldE (Psyr_0537), UniProt Q4ZZ15, EC 2.7.1.167, 2.7.7.70
  D-glycero-beta-D-manno-heptose 7-phosphate + ATP = D-glycero-beta-D-manno-heptose 1,7-bisphosphate + ADP + H(+) [RHEA:27473]
  D-glycero-beta-D-manno-heptose 1-phosphate + ATP + H(+) = ADP-D-glycero-beta-D-manno-heptose + diphosphate [RHEA:27465]
  Evidence for the pathway: by sequence model
